Lipid IV(A) biosynthesis in Pseudomonas syringae pv. syringae (strain B728a)

Class: Glycolipid biosynthesis

Sub-pathway: lipid IV(A) from (3R)-3-hydroxytetradecanoyl-[acyl-carrier-protein] and UDP-N-acetyl-alpha-D-glucosamine
Step 1 of 6: Acyl-[acyl-carrier-protein]--UDP-N-acetylglucosamine O-acyltransferase, gene lpxA (Psyr_1355), UniProt Q4ZWR6, EC 2.3.1.129
  a (3R)-hydroxyacyl-[ACP] + UDP-N-acetyl-alpha-D-glucosamine = a UDP-3-O-[(3R)-3-hydroxyacyl]-N-acetyl-alpha-D-glucosamine + holo-[ACP] [RHEA:67812]
  Location: Cytoplasm
  Evidence for the pathway: by sequence model
Step 2 of 6: UDP-3-O-acyl-N-acetylglucosamine deacetylase, gene lpxC (Psyr_4096), UniProt Q4ZNZ6, EC 3.5.1.108
  a UDP-3-O-[(3R)-3-hydroxyacyl]-N-acetyl-alpha-D-glucosamine + H2O = a UDP-3-O-[(3R)-3-hydroxyacyl]-alpha-D-glucosamine + acetate [RHEA:67816]
  Cofactors: Zn(2+)
  Evidence for the pathway: by sequence model
Step 4 of 6: UDP-2,3-diacylglucosamine hydrolase, gene lpxH (Psyr_1732), UniProt Q4ZVP2, EC 3.6.1.54
  UDP-2-N,3-O-bis[(3R)-3-hydroxytetradecanoyl]-alpha-D-glucosamine + H2O = 2-N,3-O-bis[(3R)-3-hydroxytetradecanoyl]-alpha-D-glucosaminyl 1-phosphate + UMP + 2 H(+) [RHEA:25213]
  Cofactors: Mn(2+)
  Location: Cell inner membrane; Peripheral membrane protein; Cytoplasmic side
  Function: Hydrolyzes the pyrophosphate bond of UDP-2,3-diacylglucosamine to yield 2,3-diacylglucosamine 1-phosphate (lipid X) and UMP by catalyzing the attack of water at the alpha-P atom. Involved in the biosynthesis of lipid A, a phosphorylated glycolipid that anchors the lipopolysaccharide to the outer membrane of the cell.
  Evidence for the pathway: by sequence model
Step 6 of 6: Tetraacyldisaccharide 4'-kinase, gene lpxK (Psyr_1635), UniProt Q4ZVY9, EC 2.7.1.130
  a lipid A disaccharide + ATP = a lipid IVA + ADP + H(+) [RHEA:67840]
  Evidence for the pathway: by sequence model
